A human disease entry

Genes
* (LAD1) ITGB2 (integrin subunit beta 2)
* (LAD2) SLC35C1 (solute carrier family 35 member C1)
* (LAD3) FERMT3 (FERM domain containing kindlin 3)

Pathways
* Leukocyte transendothelial migration (hsa04670)
* IGSF CAM signaling (hsa04517)
* Integrin signaling (hsa04518)

Networks
* IgSF CAM signaling (nt06546)
* Integrin signaling (nt06548)

Drugs
* Marnetegragene autotemcel (biallelic variants in ITGB2)

This disease is Leukocyte adhesion deficiency.
KEGG disease H00099
Category: Primary immunodeficiency

Leukocyte adhesion deficiency (LAD) is a rare, autosomal recessive genetic disorder in which neutrophils fail to mobilize and migrate to sites of injury. At least three genetically distinct forms of this group of disorders have been described: LAD I, II, and III. Defects in the expression of beta2-integrins and fucose- containing proteins account for LAD-I and LAD-II, respectively. In LAD-III integrin expression by leukocytes is normal, but the integrins fail to generate high avidity for their cognate endothelial-cell ligands. Mutations in the KINDLIN3 (official symbol FERMT3), a gene that encodes an intracellular protein that interacts with cytoplasmic tails of beta-integrins in hematopoietic cells, is the cause of LAD-III.

Parent group
* Disorders of innate immunity
* Primary immunodeficiency disease

Classification
* Pathway-based classification of diseases > Cellular processes > nt06546  IgSF CAM signaling
* Pathway-based classification of diseases > Cellular processes > nt06548  Integrin signaling

Cross-references
* MeSH: C535887 C535755 C567555
* OMIM: 116920 266265 612840

References
* Marodi L and Notarangelo LD. Immunological and genetic bases of new primary immunodeficiencies. Nat Rev Immunol 7:851-61 (2007) doi:10.1038/nri2195
* Kumar A et al. Current perspectives on primary immunodeficiency diseases. Clin Dev Immunol 13:223-59 (2006) doi:10.1080/17402520600800705
* Ten RM. Primary immunodeficiencies. Mayo Clin Proc 73:865-72 (1998) PMID:9737224
* Morra M et al. Genetic diagnosis of primary immune deficiencies. Immunol Allergy Clin North Am 28:387-412, x (2008) doi:10.1016/j.iac.2008.01.004
* Geha RS et al. Primary immunodeficiency diseases: an update from the International Union of Immunological Societies Primary Immunodeficiency Diseases Classification Committee. J Allergy Clin Immunol 120:776-94 (2007) doi:10.1016/j.jaci.2007.08.053
* Zimmerman GA. LAD syndromes: FERMT3 kindles the signal. Blood 113:4485-6 (2009) doi:10.1182/blood-2009-01-198853
* Arnaout MA et al. Point mutations impairing cell surface expression of the common beta subunit (CD18) in a patient with leukocyte adhesion molecule (Leu-CAM) deficiency. J Clin Invest 85:977-81 (1990) PMID:1968911 [LAD1]
* Lubke T et al. Complementation cloning identifies CDG-IIc, a new type of congenital disorders of glycosylation, as a GDP-fucose transporter deficiency. Nat Genet 28:73-6 (2001) PMID:11326280 [LAD2]
* Svensson L et al. Leukocyte adhesion deficiency-III is caused by mutations in KINDLIN3 affecting integrin activation. Nat Med 15:306-12 (2009) PMID:19234463 [LAD3]
